Organism: Acinetobacter baumannii (strain AYE)

Member: 2-dehydro-3-deoxyphosphooctonate aldolase, gene kdsA (ABAYE1668), UniProt B0V676, EC 2.5.1.55
  D-arabinose 5-phosphate + phosphoenolpyruvate + H2O = 3-deoxy-alpha-D-manno-2-octulosonate-8-phosphate + phosphate [RHEA:14053]
  Location: Cytoplasm
  Evidence for the pathway: by sequence model
Member: 3-deoxy-manno-octulosonate cytidylyltransferase, gene kdsB (ABAYE2076), UniProt B0VD12, EC 2.7.7.38
  3-deoxy-alpha-D-manno-oct-2-ulosonate + CTP = CMP-3-deoxy-beta-D-manno-octulosonate + diphosphate [RHEA:23448]
  Location: Cytoplasm
  Function: Activates KDO (a required 8-carbon sugar) for incorporation into bacterial lipopolysaccharide in Gram-negative bacteria.
  Evidence for the pathway: by sequence model

Pathway: lipopolysaccharide biosynthesis (bacterial outer membrane biogenesis) in Acinetobacter baumannii (strain AYE).
